Curated chemical-gene interactions, Comparative Toxicogenomics Database
Organism: Rattus norvegicus

The compound results in increased expression of mRNA:
- Slc20a1, Stc1 (PMID 17438129)

Interactions in context:
- the compound inhibits the reaction [SLC16A1 protein results in increased transport of Benzoic Acid] (PMID 10714609)
- SLC16A1 protein results in increased import of the compound (PMID 10579682)

Effects on cell and tissue processes:
- the compound results in decreased arsenate ion transmembrane transport, in Kidney (PMID 11509741)
- the compound results in decreased arsenate ion transmembrane transport, in Liver (PMID 11509741)
- [the compound results in decreased arsenate ion transmembrane transport] which results in decreased abundance of arsenite, in Urine (PMID 11509741)
- [the compound results in decreased arsenate ion transmembrane transport] which results in decreased abundance of arsenite, in Bile (PMID 11509741)
- [the compound results in decreased arsenate ion transmembrane transport] which results in decreased abundance of monomethylarsonous acid, in Bile (PMID 11509741)
- [the compound results in decreased arsenate ion transmembrane transport] which results in increased abundance of arsenic acid, in Urine (PMID 11509741)
- the compound results in decreased high-affinity phosphate transmembrane transporter activity, in Aorta, Muscle, Smooth, Vascular, Cells, Cultured (PMID 31886722)
- [the compound results in decreased high-affinity phosphate transmembrane transporter activity] which results in decreased uptake of Phosphates, in Aorta, Muscle, Smooth, Vascular, Cells, Cultured (PMID 31886722)

Compound: Foscarnet (MeSH D017245)
